Relations of Homo sapiens ESCO1 in Comparative Toxicogenomics Database, through Pathway Commons
Gene-to-gene relations here were derived automatically, often by joining two papers through a shared chemical. They need not mean that one gene acts on the other.

ESCO1 has its expression controlled by NOG [PMID 27188386].
ESCO1 has its state changed by AQP7 [PMID 11972053, 32406909]; AQP9 [PMID 11972053, 19341753, 32406909]; AS3MT [PMID 28537708, 32406909]; CTSL [PMID 23968587, 32406909]; GSTO1 [PMID 16930657, 32406909]; PNP [PMID 12928150, 19248796, 32406909]; SLCO1B1 [PMID 16479312, 32406909].
ESCO1 is affected by 2-palmitoylglycerol [PMID 37199045]; FR900359 [PMID 37730182]; Lactic Acid [PMID 30851411]; Resveratrol [PMID 23557933]; aflatoxin B1 [PMID 27153756, 30157460]; aristolochic acid A [PMID 33212167]; arsenite(3-) [PMID 32406909]; benzo[a]pyrene [PMID 27901495]; benzo[a]pyrene diol epoxide I [PMID 19150397]; cadmium atom [PMID 35301059]; caffeine [PMID 35688186]; cisplatin [PMID 27392435]; clorgyline [PMID 19691856]; cyclosporin A [PMID 20106945]; dicrotophos [PMID 28302478]; dorsomorphin [PMID 27188386]; formaldehyde [PMID 20655997]; geldanamycin [PMID 26705709]; leflunomide [PMID 28988120]; methylmercury chloride [PMID 23179753, 26272509]; perfluorooctane-1-sulfonic acid [PMID 27153767]; thimerosal [PMID 27188386]; trichostatin A [PMID 24935251, 26272509, 27188386]; vorinostat [PMID 27188386]; zearalenone [PMID 32119988].
ESCO1 is in a complex with G3BP1.